# CCR4/nocturin
Organism: Homo sapiens
Source: UniProt family, family

Members (7):
- ANGEL1, ANGEL2, CNOT6, CNOT6L, NOCT, PDE12, TDP2